dihydroneopterin aldolase / 2-amino-4-hydroxy-6-hydroxymethyldihydropteridine diphosphokinase / dihydropteroate synthase
KEGG ortholog K13939
Symbol: FOL1
EC: 4.1.2.25, 2.7.6.3, 2.5.1.15

Reactions catalysed
* 6-(Hydroxymethyl)-7,8-dihydropterin + 4-Aminobenzoate <=> Dihydropteroate + H2O (R03066)
* 6-Hydroxymethyl-7,8-dihydropterin diphosphate + 4-Aminobenzoate <=> Diphosphate + Dihydropteroate (R03067)
* ATP + 6-(Hydroxymethyl)-7,8-dihydropterin <=> AMP + 6-Hydroxymethyl-7,8-dihydropterin diphosphate (R03503)
* 7,8-Dihydroneopterin <=> Glycolaldehyde + 6-(Hydroxymethyl)-7,8-dihydropterin (R03504)

Pathways
* Folate biosynthesis (map00790)
* Metabolic pathways (map01100)
* Biosynthesis of cofactors (map01240)

Modules
* Tetrahydrofolate biosynthesis, GTP => THF (M00126)

Functional classification
* Enzymes > 2. Transferases > 2.5  Transferring alkyl or aryl groups, other than methyl groups > 2.5.1  Transferring alkyl or aryl groups, other than methyl groups (only sub-subclass identified to date) > 2.5.1.15  dihydropteroate synthase
* Enzymes > 2. Transferases > 2.7  Transferring phosphorus-containing groups > 2.7.6  Diphosphotransferases > 2.7.6.3  2-amino-4-hydroxy-6-hydroxymethyldihydropteridine diphosphokinase
* Enzymes > 4. Lyases > 4.1  Carbon-carbon lyases > 4.1.2  Aldehyde-lyases > 4.1.2.25  dihydroneopterin aldolase

Genes in model organisms
* Saccharomyces cerevisiae (budding yeast): FOL1
* Schizosaccharomyces pombe (fission yeast): fol1

Cross-references
* COG: COG1539 COG0801 COG0294
* GO: 0004150 0003848 0004156

References
* Lawrence MC et al. The three-dimensional structure of the bifunctional 6-hydroxymethyl-7,8-dihydropterin pyrophosphokinase/dihydropteroate synthase of Saccharomyces cerevisiae. J Mol Biol 348:655-70 (2005) doi:10.1016/j.jmb.2005.03.021
* Guldener U et al. Characterization of the Saccharomyces cerevisiae Fol1 protein: starvation for C1 carrier induces pseudohyphal growth. Mol Biol Cell 15:3811-28 (2004) doi:10.1091/mbc.E03-09-0680
